NPIPA9 (Homo sapiens): relations recorded in Comparative Toxicogenomics Database

NPIPA9 is affected by N(alpha)-methyl-L-tryptophan [PMID 31054353].